MNXR170332: trans-4-hydroxy-L-proline hydro-lyase

Reaction: (S)-1-pyrroline-5-carboxylate (MNXM1105060) + H(+) (MNXM1) + H2O (WATER) = trans-4-hydroxy-L-proline (MNXM736064)
Mass and charge balanced.
EC numbers: 4.2.1.172 (trans-4-hydroxy-L-proline dehydratase)

The same reaction in each source database:
- KEGG R11819 (trans-4-hydroxy-L-proline hydro-lyase): Hydroxyproline <=> (S)-1-Pyrroline-5-carboxylate + H2O
- MetaCyc RXN-18502: trans-4-hydroxy-L-proline => (S)-1-pyrroline-5-carboxylate + H2O + H+
- Rhea 54644: trans-4-hydroxy-L-proline = (S)-1-pyrroline-5-carboxylate + H2O + H(+)
- ModelSEED rxn42623: trans-4-Hydroxy-L-proline = H2O + H+ + 1-Pyrroline-5-carboxylate
- VMH HYPD: trans-4-hydroxy-L-proline => h + Water + 1-Pyrroline-5-carboxylate
